L-lysine degradation VI

Organisms with evidence: Streptomyces clavuligerus, [Flavobacterium] lutescens
Source: MetaCyc
The source copy stores no step order; order and directions below are inferred from shared metabolites.

Reaction steps:
1. L-lysine + 2-oxoglutarate <=> (S)-2-amino-6-oxohexanoate + L-glutamate (EC 2.6.1.36; L-LYSINE-AMINOTRANSFERASE-RXN)
   enzyme: L-lysine 6-aminotransferase, gene not recorded (protein L-lysine 6-aminotransferase subunit); cofactors: pyridoxal 5'-phosphate
   enzyme: lysine ε-aminotransferase [Streptomyces clavuligerus], encoded by lat (SCLAV_4201); cofactors: pyridoxal 5'-phosphate
   enzyme: L-lysine 6-aminotransferase [Flavobacterium lutescens], encoded by lat
2. (S)-2-amino-6-oxohexanoate <=> 1-piperideine 6-carboxylate + H2O + H+ (EC 1.2.1.31; RXN-8173; spontaneous)
   enzyme: Alpha-aminoadipic semialdehyde dehydrogenase [Homo sapiens], encoded by ALDH7A1 (P49419)
   enzyme: L-aminoadipate-semialdehyde dehydrogenase [Pseudomonas putida], encoded by amaB (Q88CC3); located in cytosol
3. 1-piperideine 6-carboxylate + NAD+ + 2 H2O => L-2-aminoadipate + NADH + H+ (EC 1.2.1; RXN-8162)
   enzyme: L-α-aminoadipate δ-semialdehyde:NAD oxidoreductase [Pseudomonas putida], encoded by amaB (Q88CC3); inhibited by sulfite, ATP, hydroxylamine, potassium cyanide; located in cytosol
   enzyme: Δ1-piperideine-6-carboxylate dehydrogenase [Streptomyces clavuligerus], encoded by pcd (O54199); inhibited by NADH
   enzyme: Δ1-piperideine-6-carboxylate dehydrogenase, gene not recorded
   enzyme: delta1-piperideine-6-carboxylate dehydrogenase [Flavobacterium lutescens], encoded by pcd

Genes (4): lat, ALDH7A1, amaB, pcd

Identifier: PWY-5298
Pathway class: L-lysine Degradation
Part of: superpathway of L-lysine degradation
Expected taxonomic range: Actinobacteria; Pseudomonadota
References: PMID 9355735, 11098140, 10965037, 5722275, 4088080, 10714900

Summary:
Several different enzymes convert L-lysine to (S)-2-amino-6-oxohexanoate, as shown in MetaCyc pathways L-lysine degradation VI, L-lysine degradation VIII and L-lysine degradation IX.

In this pathway, L-lysine is converted to (S)-2-amino-6-oxohexanoate by L-lysine 6-aminotransferase. (S)-2-amino-6-oxohexanoate is subsequently cyclized by spontaneous intramolecular dehydration to 1-piperideine 6-carboxylate [PMID 5722275, 4088080, 10965037].

This enzymatic activity has been shown in the γ-proteobacterium Flavobacterium lutescens IFO3084 (previously known as Achromobacter liquidum) [PMID 4088080] and in the actinomycete Streptomyces clavuligerus.

Further catabolism of L-2-aminoadipate in [Flavobacterium] lutescens has not been described although in some other γ-proteobacteria it is catabolized to glutarate (see MetaCyc pathway L-lysine degradation V).

Iin Streptomyces clavuligerus L-2-aminoadipate is a precursor of β-lactam antibiotics and is a substrate for δ-(L-α-aminoadipyl)-L-cysteinyl-D-valine synthetase (see isopenicillin N biosynthesis) [PMID 9355735].
